ZC3H11A
Organism: Homo sapiens
Identifier: O75152
Protein name: Zinc finger CCCH domain-containing protein 11A

Regulation collected from pathway and interaction resources:
- ATM (Serine-protein kinase ATM) acts on ZC3H11A [SPIKE; PMID 17525332]
- Signalling regulators without a cited paper, each acts on ZC3H11A: CDK1, CDK2 [HPRD, PhosphoSite, iPTMnet, phosphoELM]
- AR (Androgen receptor) regulates transcription of ZC3H11A [HTRIdb; PMID 20610535]
- TRIM28 (Transcription intermediary factor 1-beta) regulates transcription of ZC3H11A [PAZAR; PMID 17542650]
- Phosphorylation at Thr321 by CDK1 [HPRD, PhosphoSite, phosphoELM]; CDK2 [HPRD, PhosphoSite, phosphoELM]
- Binding partners, no direction known: MLH1 [HINT, HPRD, IntAct, SPIKE; PMID 27229929, 16189514, 19060904, 29892012, 31515488, 17145710]

Intercellular roles and location: intracellular